Organism: Prochlorococcus marinus (strain NATL1A)

Member: Anhydro-N-acetylmuramic acid kinase, gene anmK (NATL1_01521), UniProt A2BZQ6, EC 2.7.1.170
  1,6-anhydro-N-acetyl-beta-muramate + ATP + H2O = N-acetyl-D-muramate 6-phosphate + ADP + H(+) [RHEA:24952]
  Evidence for the pathway: by sequence model

Pathway: 1,6-anhydro-N-acetylmuramate degradation (amino-sugar metabolism) in Prochlorococcus marinus (strain NATL1A).
